TBC1D10C: innate immunity interactions
Curated in InnateDB. Organism: Homo sapiens.

APP physically associates with TBC1D10C (physical association). protein array, PMID 21832049